Organism: Homo sapiens

Receptors in cell-cell communication lists:
- CD44 (CD44 antigen): listed by CellTalkDB, ConnectomeDB2025, EMBRACE (via LIANA), LIANA consensus, LRdb, OmniPath ligrecextra, Ramilowski 2015, connectomeDB2020, iTALK; secreted ligand; literature supported; PMID 22216242

Ligand: VIM
Protein name: Vimentin